Pathway: pentose phosphate pathway
Organism: Actinobacillus pleuropneumoniae serotype 5b (strain L20)

Class: Carbohydrate degradation

Sub-pathway: D-ribose 5-phosphate from D-ribulose 5-phosphate (non-oxidative stage)
Step 1 of 1: Ribose-5-phosphate isomerase A, gene rpiA (APL_1453), UniProt A3N2A1, EC 5.3.1.6
  aldehydo-D-ribose 5-phosphate = D-ribulose 5-phosphate [RHEA:14657]
  Function: Catalyzes the reversible conversion of ribose-5-phosphate to ribulose 5-phosphate.
  Evidence for the pathway: by sequence model

Sub-pathway: D-glyceraldehyde 3-phosphate and beta-D-fructose 6-phosphate from D-ribose 5-phosphate and D-xylulose 5-phosphate (non-oxidative stage)
Step 2 of 3: Transaldolase, gene tal (APL_0062), UniProt A3MYD4, EC 2.2.1.2
  D-sedoheptulose 7-phosphate + D-glyceraldehyde 3-phosphate = D-erythrose 4-phosphate + beta-D-fructose 6-phosphate [RHEA:17053]
  Location: Cytoplasm
  Function: Transaldolase involved in the non-oxidative phase in the pentose phosphate pathway. Catalyzes the reversible conversion of sedoheptulose-7-phosphate and D-glyceraldehyde 3-phosphate into erythrose-4-phosphate and beta-D-fructose 6-phosphate. Transaldolase is important for the balance of metabolites in the pentose-phosphate pathway.
  Evidence for the pathway: by sequence model
